Pathway: glycogen biosynthesis
Organism: Marinomonas sp. (strain MWYL1)

Class: Glycan biosynthesis

Member: Glycogen synthase, gene glgA (Mmwyl1_1241), UniProt A6VUP1, EC 2.4.1.21
  [(1->4)-alpha-D-glucosyl](n) + ADP-alpha-D-glucose = [(1->4)-alpha-D-glucosyl](n+1) + ADP + H(+) [RHEA:18189]
  Function: Synthesizes alpha-1,4-glucan chains using ADP-glucose.
  Evidence for the pathway: by sequence model
